A glycan

Properties:
* Mass: 2283.1
* Composition: (Gal)2 (GlcNAc)5 (LFuc)3 (Man)3

This glycan is (Gal)2 (GlcNAc)5 (LFuc)3 (Man)3.
KEGG glycan G11928

Cross-references:
* CCSD
* GlyTouCan: G61956VN
* JCGGDB: JCGG-STR015753
